C6a-C8x:O6a+O6a+*+*-*+*+N4y+N5x:*-*; O6a-O1a:C6a+*-*+C1y:*-*
KEGG reaction class RC02504 (atom-type changes at the reaction centre, the different atoms and the matched atoms)

## Substrate-product pairs
* GTP / Formate

## Reactions
* GTP + H2O <=> 7,8-Dihydroneopterin 3'-triphosphate + Formate (R00424)
* GTP + 4 H2O <=> Formate + 2,5-Diamino-6-(5-phospho-D-ribosylamino)pyrimidin-4(3H)-one + 2 Orthophosphate (R00425)
* GTP + H2O <=> 7,8-Dihydroneopterin 2',3'-cyclic phosphate + Formate + Diphosphate (R10348)

## Orthologs
* GTP cyclohydrolase IA [EC:3.5.4.16] (K01495)
* GTP cyclohydrolase II [EC:3.5.4.25] (K01497)
* GTP cyclohydrolase IB [EC:3.5.4.16] (K09007)
* 3,4-dihydroxy 2-butanone 4-phosphate synthase / GTP cyclohydrolase II [EC:4.1.99.12 3.5.4.25] (K14652)
* GTP cyclohydrolase IV [EC:3.5.4.39] (K17488)
* GTP cyclohydrolase I [EC:3.5.4.16] (K22391)
